Organism: Mammalia
Source: CORUM 5.0

Subunits:
1. ESR2
2. Nr0b2

Complex: ESR2-Nr0b2 complex